ZNF277 (zinc finger protein 277)
Signalling relations curated in SPIKE. Organism: Homo sapiens.

- Interacts with: RPS2 (IP) [PMID 16713569]; RNF113A (IP) [PMID 16713569]; COIL (IP) [PMID 16713569]; ACOT2 (Y2H) [PMID 17145710, 17353931]; DDX6 (IP) [PMID 16713569]; XRCC3 (IP) [PMID 16713569]; GPRC5C (Y2H) [PMID 17145710, 17353931]